Ncapg (MGI:MGI:1930197)
Organism: Mus musculus
Type: Gene Ontology causal activity model

Annotated activities:
- Ncapg has no recorded molecular function [GO_REF:0000015]
Other statements:
- Ncapg (located in condensed chromosome (part of oocyte)) [PMID 21795393]
- Ncapg (located in condensed chromosome, centromeric region (part of primary oocyte)) [PMID 21795393]
- Ncapg (located in cytoplasm (part of oocyte)) [PMID 21795393]
- Ncapg (part of condensin complex (part of oocyte)) [PMID 21795393]